# Thiotepa to DNA adducts/cross-links
KEGG network element N01377, Homo sapiens
Type: Env factor

Definition:
Thiotepa == DNA

Steps:
Step 1: Thiotepa forms a complex with DNA.

Perturbants:
C07641 (Thiotepa)  Thiotepa

Metabolites:
DNA (C00039)

Network maps:
DNA adduct formation (cancer) (nt06250)

Pathways:
Chemical carcinogenesis - DNA adducts (hsa05204)

Diseases:
Acute myeloid leukemia (H00003)

References:
Maanen MJ et al. Chemistry, pharmacology and pharmacokinetics of N,N',N" -triethylenethiophosphoramide (ThioTEPA). Cancer Treat Rev 26:257-68 (2000) doi:10.1053/ctrv.2000.0170
Luch A. Nature and nurture - lessons from chemical carcinogenesis. Nat Rev Cancer 5:113-25 (2005) doi:10.1038/nrc1546
Birkett N et al. Overview of biological mechanisms of human carcinogens. J Toxicol Environ Health B Crit Rev 22:288-359 (2019) doi:10.1080/10937404.2019.1643539
Shah N et al. Long-term outcomes after thiotepa-based high-dose therapy (HDT) and autologous hematopoietic cell transplantation (auto-HCT) in non-Hodgkin lymphoma (NHL). Bone Marrow Transplant 52:321-322 (2017) doi:10.1038/bmt.2016.275
